Relations of Homo sapiens STX8 in Comparative Toxicogenomics Database, through Pathway Commons
Gene-to-gene relations here were derived automatically, often by joining two papers through a shared chemical. They need not mean that one gene acts on the other.

STX8 has its expression controlled by INS [PMID 28628672].
STX8 is affected by 17beta-estradiol [PMID 23019147]; 3-isobutyl-1-methyl-7H-xanthine [PMID 28628672]; 4,4'-sulfonyldiphenol [PMID 28628672, 34186270]; Aflatoxin B2 alpha [PMID 30157460]; FR900359 [PMID 37730182]; O-methyleugenol [PMID 32234424]; aflatoxin B1 [PMID 19770486, 20106945, 21641981, 27153756, 30157460, 32234424]; aristolochic acid A [PMID 33212167]; benzo[a]pyrene [PMID 19770486, 20064835, 20106945, 21632981, 21715664, 22316170 and 3 more]; benzo[a]pyrene diol epoxide I [PMID 26238291]; bis(2-chloroethyl) sulfide [PMID 25102026]; bisphenol A [PMID 31601247, 34186270]; caffeine [PMID 35688186]; cisplatin [PMID 19561079, 27392435]; cobalt dichloride [PMID 19376846]; copper(II) sulfate [PMID 19549813]; cyclosporin A [PMID 25562108]; dexamethasone [PMID 28628672]; dicrotophos [PMID 28302478]; formaldehyde [PMID 23649840]; fulvestrant [PMID 31601247]; indometacin [PMID 28628672]; isobutanol [PMID 29432896]; ivermectin [PMID 32959892]; sunitinib [PMID 31533062].
STX8 is affected by valproic acid [PMID 25979313, 29154799].